Pathway figure: GPI biosynthesis pathway
Paper: Significantly different clinical phenotypes associated with mutations in synthesis and transamidase+remodeling glycosylphosphatidylinositol (GPI)-anchor biosynthesis genes. Leigh C. Carmody, et al. Orphanet J Rare Dis. 2020;15:40. PMC7001271, Fig. 1
Text mining of the figure suggests these Homo sapiens genes: PGAP3, PGAP2, PIGF, PIGG, PIGO, PIGS, PIGK, PIGU, PIGT, GPAA1, PIGB, PIGN, PIGV, PGAP1, PIGM, PIGX, MPPE1, PIGW, PIGL, PIGA, PIGQ, DPM2, PIGY, PIGC, PIGH, PIGP

Caption: GPI biosynthesis pathway. Illustrated is the biosynthetic pathway of GPI-AP. In the Synthesis-stage, twenty genes are responsible for synthesizing the GPI anchor (Synthesis Group, genes highlighted in red). The Transamidase+Remodelinglate-stage couples the protein to the GPI anchor and mediates trafficking through the Golgi apparatus to the cell surface (Tranasmidase+Remodeling Group, genes highlighted in blue) [–]. Abbreviations: PI: phosphatidylinositol; EtNP: ethanolamine phosphate; GlcN: D-Glucosamine; GlcNAc: N-Acetyl-D-glucosamine; E.R.:endoplasmic reticulum. Gene symbols: See Tables and
